Measured equilibrium constants and enthalpies of enzyme-catalysed reactions
L-histidine(aq) = urocanate(aq) + ammonia(aq)
  Larson J.W.; Tewari Y.B.; Goldberg R.N.; J. Chem. Thermodyn. 25 73 (1993). Method: calorimetry. Buffer: phosphate.
  - ΔH 9.24 kJ/mol, T 298.15 K, pH 8.15
  - ΔH 9.44 kJ/mol, T 310.15 K, pH 8.15
L-histidine(aq) = urocanate(aq) + ammonia(aq)
  Larson J.W.; Tewari Y.B.; Goldberg R.N.; J. Chem. Thermodyn. 25 73 (1993). Method: HPLC. Buffer: Tris (0.101 mol kg-1) + HCl.
  - K' 3.01, T 298.25 K, pH 8.41, rating A
  - K' 2.35, T 298.25 K, pH 8.7, rating A
L-histidine(aq) = urocanate(aq) + ammonia(aq)
  Williams V.R.; Hiroms J.M.; Biochim. Biophys. Acta; 139 214 (1967). Method: spectrophotometry. Buffer: Tris (0.033 mol dm-3) + acetate.
  - K' 3, T 298.15 K, pH 8, rating C
L-histidine(aq) = urocanate(aq) + ammonia(aq)
  McClard R.W.; Kolenbrander H.M.; Can. J. Biochem.; 51 556 (1973). Method: spectrophotometry and thin layer chromatography. Buffer: phosphate (0.040 mol dm-3).
  - K' 0.025, T 305.3 K, pH 7.2, rating C
  - K' 0.028, T 308.2 K, pH 7.2, rating C
  - K' 0.04, T 311.3 K, pH 7.2, rating C
  - K' 0.1, T 316.4 K, pH 7.2, rating C
  - K' 0.016, T 303.2 K, pH 7.2, rating C

Thermodynamics of the reactions of histidine ammonia-lyase (EC 4.3.1.3), NIST TECRDB.